Organism: Homo sapiens
Source: UniProt tissue, tissue

Members (6):
CBR4, CDNF, COL19A1, SLC18A2, VGF, YLPM1

Category: Neuronal